# Amidophosphoribosyltransferase (purF, b2312, UniProt P0AG16); also called ATase, Glutamine phosphoribosylpyrophosphate amidotransferase, GPATase

Organism: Escherichia coli K-12 MG1655
EC: 2.4.2.14
General function: Involved in amidophosphoribosyltransferase activity
Specific function: 5-phospho-beta-D-ribosylamine + diphosphate + L-glutamate = L-glutamine + 5-phospho-alpha-D-ribose 1-diphosphate + H(2)O

## Pathways
Thiamin diphosphate biosynthesis (PW002028); purine nucleotides de novo biosynthesis (PW000910); purine nucleotides de novo biosynthesis 1435709748 (PW000960); purine nucleotides de novo biosynthesis 2 (PW002033)

## Reactions
Phosphoribosyl pyrophosphate + Water + L-Glutamine => 5-Phosphoribosylamine + L-Glutamic acid + Pyrophosphate + L-Glutamate

## Metabolites
5-Phosphoribosylamine; L-Glutamate; L-Glutamine; Phosphoribosyl pyrophosphate; Pyrophosphate; Water

## Gene Ontology
Function: amidophosphoribosyltransferase activity; catalytic activity; transferase activity; transferase activity, transferring glycosyl groups; transferase activity, transferring pentosyl groups
Process: cellular aromatic compound metabolic process; cellular metabolic process; cellular nitrogen compound metabolic process; metabolic process; nitrogen compound metabolic process; nucleobase metabolic process; nucleobase, nucleoside and nucleotide metabolic process; nucleobase, nucleoside, nucleotide and nucleic acid metabolic process; nucleoside metabolic process; purine base biosynthetic process; purine base metabolic process

## References
PMID 9278503, PMID 16738553, PMID 9333323, PMID 9514258, PMID 3040734, PMID 3047685, PMID 7037784, PMID 6277938, PMID 9205837, PMID 6443594